Organism: Clostridium kluyveri (strain NBRC 12016)

Sub-pathway: (S)-dihydroorotate from bicarbonate
Step 2 of 3: Aspartate carbamoyltransferase catalytic subunit, gene pyrB (CKR_2969), UniProt B9E695, EC 2.1.3.2
  carbamoyl phosphate + L-aspartate = N-carbamoyl-L-aspartate + phosphate + H(+) [RHEA:20013]
  Evidence for the pathway: by sequence model

Pathway: UMP biosynthesis via de novo pathway (pyrimidine metabolism) in Clostridium kluyveri (strain NBRC 12016).
